Relations of Homo sapiens ZNF702P in Comparative Toxicogenomics Database, through Pathway Commons
Pathway Commons computed the links between genes from records about chemicals. Many just mean that two genes share a chemical or a treatment in the cited papers.

ZNF702P is affected by 4,4'-sulfonyldiphenol [PMID 31601247]; 5-aza-2'-deoxycytidine [PMID 23300844]; CGP 52608 [PMID 28238834]; N-methyl-4-phenylpyridinium [PMID 24810058]; Vincristine [PMID 23649840]; aristolochic acid A [PMID 33212167]; benzo[a]pyrene [PMID 27901495]; benzo[e]pyrene [PMID 30157460]; cisplatin [PMID 23300844]; cytarabine [PMID 21198554]; fonofos [PMID 22847954]; methapyrilene [PMID 30157460]; methylmercury chloride [PMID 23179753, 27188386, 28001369]; nickel sulfate [PMID 22714537]; parathion [PMID 22847954]; potassium chromate [PMID 22714537]; sodium arsenite [PMID 34032870]; sunitinib [PMID 31533062]; terbufos [PMID 22847954]; trichostatin A [PMID 24935251]; triclosan [PMID 30510588]; valproic acid [PMID 23179753, 24935251]; vorinostat [PMID 27188386].
ZNF702P is in a complex with RORA.